Organism: Mus musculus
Assembly: Heteropentamer

Components:
Chrnd processed chain (Acetylcholine receptor subunit delta, UniProt P02716-PRO_0000000323), 1 copy
Chrna1 processed chain (Acetylcholine receptor subunit alpha, UniProt P04756-PRO_0000000306), 2 copies
Chrng processed chain (Acetylcholine receptor subunit gamma, UniProt P04760-PRO_0000000335), 1 copy
Chrnb1 processed chain (Acetylcholine receptor subunit beta, UniProt P09690-PRO_0000000316), 1 copy

Ligands: acetylcholine (CHEBI:15355); nicotine (CHEBI:18723)
ChEMBL targets: CHEMBL3038460
Evidence: biological system reconstruction evidence based on inference from background scientific knowledge used in manual assertion (ECO:0005547)
References: PMID 15701510, PMID 2277074, PMID 2642001

Complex: Muscle-type nicotinic acetylcholine receptor complex, alpha1-beta1-delta-gamma
Complex Portal accession: CPX-252
Also called: muscle-type nicotinic acetylcholine receptor; alpha1-beta1-delta-gamma; muscle-type nicotinic cholinergic receptor complex (foetal extrajunctional); muscle-type nicotinic acetylcholine-gated receptor complex (foetal extrajunctional); muscle-type nicotinic acetylcholine-gated receptor-channel complex (foetal extrajunctional); muscle-type nicotinic acetylcholine-gated cation channel complex (foetal extrajunctional); ionotropic acetylcholine receptor complex (foetal extrajunctional); muscle-type nicotinic cholinergic receptor complex, alpha1-beta1-delta-gamma; muscle-type nicotinic acetylcholine-gated ion channel complex (foetal extrajunctional); muscle-type nicotinic acetylcholine receptor complex (foetal extrajunctional)

A ligand-gated ion channel receptor complex that is sensitive to endogenous achetylcholine and exogenous nicotinic agents. Ligand binding causes a conformational change of the receptor resulting in the formation of a pore that is permeable to Na+ and/or Ca2+ (inward) and K+ (outward) thereby depolarising the neuron and ultimately producing muscle contractions. Mediates fast, short-lived synaptic transmission of neurotransmitters at the foetal extrajunctional, non-innervated muscle but acts slower than the adult receptor.

Properties: Consists of 5 subunits, 2x(alpha1), beta1, gamma and delta subunits. alpha-gamma and alpha-delta subunit interfaces form the ligand binding sites. The alpha subunit always supplies the ‘plus’-side of the ligand binding interface and determines ligand affinity whilst the other subunits supply the ‘minus’-binding side and determine ligand selectivity. The beta1 subunit can only occupy the 5th position and does not contribute to the ligand binding interfaces. Each subunit has four transmembrane domains and the transmembrane domains 2 line the channel influencing channel conductance and ion selectivity. Signal sequences guide cotranslational assembly in the ER membrane. Palmitoylation of cysteine residues during assembly influence cell-specific expression on the plasma membrane. N-linked, NH2-terminal glycosylation is required for insertion into the plasma membrane. Phosphorylation of the cytoplasmic loop regulates assembly, expression and function. The subunits for theses receptors are highy conserved from rays to human but experimental evidence only exists from two ray species (CPX-2187 & CPX-2635). MW ~290 kD for pentamer.

Gene Ontology: acetylcholine-gated cation channel activity (GO:0022848); nicotinic acetylcholine-gated receptor-channel complex (GO:0005892); acetylcholine binding (GO:0042166); acetylcholine receptor signaling pathway (GO:0095500)